# hsa-miR-6868-5p

Organism: Mus musculus
Source: miRTarBase
Content: experimentally tested microRNA to target interactions; genes are those of the organism named

Weak evidence from HITS-CLIP聽, PMID 24038734 (1):
- Gnl1 (guanine nucleotide binding protein-like 1)
